Organism: Homo sapiens
Cofactors: 2 Fe2+

## Reactions catalysed
CDP + thioredoxin disulfide + Water => dCDP + thioredoxin
Uridine 5'-diphosphate + Thioredoxin disulfide + Water => dUDP + Thioredoxin

## Subunits
Ribonucleoside-diphosphate reductase subunit M2 (RRM2, UniProt P31350), EC 1.17.4.1. Provides the precursors necessary for DNA synthesis. Catalyzes the biosynthesis of deoxyribonucleotides from the corresponding ribonucleotides. Inhibits Wnt signaling.
Ribonucleoside-diphosphate reductase subunit M2 B (RRM2B, UniProt Q7LG56), EC 1.17.4.1. Plays a pivotal role in cell survival by repairing damaged DNA in a p53/TP53-dependent manner. Supplies deoxyribonucleotides for DNA repair in cells arrested at G1 or G2. Contains an iron-tyrosyl free radical center required for catalysis. Forms an active ribonucleotide reductase (RNR) complex with RRM1 which is expressed both in resting and proliferating cells in response to DNA damage.

Enzyme or complex: Ribonucleoside-diphosphate reductase large subunit